Target: PNPLA2
Organism: Homo sapiens
Identifier: Q96AD5
Protein name: Patatin-like phospholipase domain-containing protein 2

Regulation collected from pathway and interaction resources:
SERPINF1 (Pigment epithelium-derived factor) activates PNPLA2 [BioGRID, Guide2Pharma, HINT, Lit-BM-17; PMID 18191271, 20237999, 17032652]
ABHD5 (1-acylglycerol-3-phosphate O-acyltransferase ABHD5) activates PNPLA2 [HINT, KEGG, Lit-BM-17, Wang; PMID 17189257, 23297223]
MARK3 (MAP/microtubule affinity-regulating kinase 3) acts on PNPLA2 [HPRD, PhosphoPoint, SPIKE; PMID 16169070]
EGR1 (Early growth response protein 1) represses transcription of PNPLA2 [ExTRI, NTNU.Curated, PAZAR, DoRothEA confidence D; PMID 23858058, 24742676]
FOXO1 (Forkhead box protein O1) induces transcription of PNPLA2 [ExTRI, GEREDB, NTNU.Curated; PMID 19297333, 21743036]
PPARG (Peroxisome proliferator-activated receptor gamma) induces transcription of PNPLA2 [ExTRI, GEREDB, NTNU.Curated; PMID 17848638, 18189154]
PPARD (Peroxisome proliferator-activated receptor delta) induces transcription of PNPLA2 [ExTRI, NTNU.Curated; PMID 16467150]
Binding partners, no direction known: PHYHIP [HPRD, SPIKE; PMID 16169070]; SMAD9 [HPRD, SPIKE; PMID 15231748, 16189514]

Intercellular roles and location: intracellular, plasma membrane, receptor, transmembrane